Ticrynafen (USAN)
KEGG drug D02386
Also called: Tienilic acid (INN); Selacryn (TN)

Properties
- Formula: C13H8Cl2O4S
- Exact mass: 329.9520
- Mol weight: 331.17

Efficacy
- Antihypertensive, Diuretic, Uricosuric, Na-K-Cl cotransporter inhibitor

Targets
- SLC12A1 (NKCC2)
- SLC12A2 (NKCC1)

Interactions
- Drug interaction

Class
- Cardiovascular agent
- DG01748  Loop diuretic

Classification
- Anatomical Therapeutic Chemical (ATC) classification > C CARDIOVASCULAR SYSTEM > C03 DIURETICS > C03C HIGH-CEILING DIURETICS > C03CC Aryloxyacetic acid derivatives > C03CC02 Tienilic acid
- Drug groups > Cardiovascular agent > DG01748  Loop diuretic
- Target-based classification of drugs > Transporters > Solute carrier family > SLC12 > SLC12A1 (NKCC2)
- Target-based classification of drugs > Transporters > Solute carrier family > SLC12 > SLC12A2 (NKCC1)

Comment
- loop diuretic
- Aryloxyacetic acid derivative
- Same as: C11702
- ATC code: C03CC02

Cross-references
- CAS: 40180-04-9
- PubChem: 7849445
- LigandBox: D02386
- NIKKAJI: J16.869F
